Reaction: CTP + Riboflavin-5-phosphate <-> Diphosphate + Flavin cytidine dinucleotide (SABIO-RK)

Methanocaldococcus jannaschii: FAD synthetase (EC 2.7.7.2).
  Riboflavin-5-phosphate + CTP => Flavin cytidine dinucleotide + Diphosphate; rate law Michaelis-Menten; recombinant; pH 7.2, 70 °C; Vmax 1.667e-07 ± 1.833e-08 mol s^-1 g^-1, kcat/Km(CTP) 6 M^-1 s^-1, concentration(Mg2+) 0.007 M, concentration(unknown compound) 0.05714 mg/ml, concentration(Riboflavin-5-phosphate) 0.00017 M, Km(CTP) 0.00048 ± 0.00017 M, concentration(CTP) 0 to 0.0057 M